Pathway figure: Toll‐like receptor signaling pathways
Paper: Role of Toll‐like receptors in the pathogenesis of COVID‐19. Shaghayegh Khanmohammadi, et al. J Med Virol. 2021 Feb 9 :10.1002/jmv.26826. PMC8014260, Figure 1
Automatic matches of the figure's words to Homo sapiens gene names (unchecked): TLR1, TLR3, TLR4, TLR5, TLR6, TLR8, TLR9, TLR2, TLR7, TLR10, TRAF3, TRAF6, IRF3, NFKB1, NFKB2, REL, RELA, RELB, IRAK4, IFNA1, IRF6, IRF7

Caption: Toll‐like receptor signaling pathways. TLR2/6 and 4 localize in the cell membrane, and TLR3, TLR7/8, and 9 localize in the endosome surface. Activation of two major adaptive downstream proteins, MYS88 and TRIF, leads to production of pro‐inflammatory cytokines and IFN I. Activation of TRIF induces activation of TRAF3, which activates IRF3 and leads to production of IFN I. MYD88 induces activation of TRAF6 in TLR2/6 as well as TLR4 pathway but leads to activation of IRAK4 and indirectly TRAF6 and TRAF3 in TLR7/9 and TLR9 pathway. Activation of NF‐kB signaling through TRAF6 increases production of pro‐inflammatory cytokines and activation of IRF7 leads to production of IFN I. dsRNA, double strand RNA; IFN I, interferon type 1; LPS, lipopolysaccharides; MYD88, myeloid differentiation primary response 88; NF‐kB, nuclear factor k‐light‐chain‐enhancer; ssRNA, single strand RNA; TRAF, tumor necrosis factor receptor‐associated factor; TRIF, TIR‐domain‐containing adapter‐inducing interferon‐β
